MNXR104288: D-Sorbitol exchange

Reaction: D-sorbitol [side 1] = D-sorbitol [side 2]
Mass and charge balanced. Transport between compartments.

The same reaction in each source database:
- BiGG EX_sbt__D_e (D-Sorbitol exchange): D-Sorbitol [model boundary] = D-Sorbitol [extracellular]
- BiGG SBT_Dt (D sorbitol transport via passive diffusion): D-Sorbitol [cytosol] = D-Sorbitol [extracellular]
- BiGG SBTtex (D-sorbitol transport via diffusion (extracellular to periplasm)): D-Sorbitol [periplasm] = D-Sorbitol [extracellular]
- Rhea 81359: D-sorbitol(in) = D-sorbitol(out)
- ModelSEED rxn09243 (D-sorbitol transport via diffusion (extracellular to periplasm); D-sorbitol transport via diffusion; D-sorbitol transport via passive diffusion; SBTtex; TRANS-RXNBWI-115432.ce): Sorbitol [inside] = Sorbitol [outside]
- ModelSEED rxn09662 (TRANS-RXNBWI-115432.ce; D-sorbitol transport via diffusion; D-sorbitol transport via passive diffusion): Sorbitol [outside] = Sorbitol [inside]
- ModelSEED rxn38751 (TRANS-RXNBWI-115506.cd.maizeexp.SORBITOL_SORBITOL; D-sorbitol transport via diffusion; D-sorbitol transport via passive diffusion; TRANS-RXNBWI-115432.ce): Sorbitol [inside] = Sorbitol [outside]
- VMH HMR_4313: D-glucitol [cytosol] => D-glucitol [Golgi]
- VMH HMR_4314: D-glucitol [cytosol] => D-glucitol [lysosome]
- VMH SBT_Dtde: D-glucitol [cytosol] => D-glucitol [extracellular]
- VMH SBT_Dtex: D-glucitol [extracellular] => D-glucitol [periplasm]
- VMH SBTle: D-glucitol [extracellular] => D-glucitol [cytosol]
